SynGO synapse annotation of Grin2d
GO-CAM causal activity model. Organism: Rattus norvegicus.
Rationale: Localisation of NMDR subunits with immunogold EM 8/9/2017 Pim - Fig.4 show pre and postsynaptic localization in mossy fiber synapses. - Based on the known transmembrane topology of the protein, the "integral component of ... membrane" term was chosen.. Experimental description: For postembedding immunogold cytochemistry, three adult male Wistar rats (150-250g, Scanbur, Sollentuna, Sweden) were deeply anesthetized with pentobarbital and fixed by transcardiac perfusion, with a mixture of 0.1% glutaraldehyde and 4% paraformaldehyde in phosphate buffer (pH 7.4; 50 mL/ min for 20 min), after a brief flush of 5% dextran (MW 70,000) in the same buffer.

Annotated activities:
1. activity of Grin2d [electron microscopy, immunodetection assay: PMID 23159309]
   occurs in: presynaptic active zone membrane (part of hippocampal mossy fiber to CA3 synapse) [PMID 23159309]

Gene products: Grin2d